MNXR117287: 1-hydroxy-2-phosphorylethylphosphonate dehydrogenase

Reaction: NADH (MNXM10) + 2 H(+) (MNXM1) + 1-oxo-2-phosphorylethylphosphonate (MNXM9640) = NAD(+) (MNXM8) + 1-hydroxy-2-phosphorylethylphosphonate (MNXM9613)
Mass and charge balanced.
EC numbers: 1.1.1; 1.1.1.-

The same reaction in each source database:
- MetaCyc RXN-12009: 1-hydroxy-2-phosphorylethylphosphonate + NAD+ => 1-oxo-2-phosphorylethylphosphonate + NADH + 2 H+
- ModelSEED rxn22311 (1-hydroxy-2-phosphorylethylphosphonate dehydrogenase; RXN-12009.c): NAD + 1-hydroxy-2-phosphorylethylphosphonate = NADH + 2 H+ + 1-keto-2-phosphorylethylphosphonate
